Source: MetaCyc pathway diagram

Processes:
1. NADPH + 3,8-divinyl chlorophyllide a + H+ => NADP+ + chlorophyllide a
2. H+ + chlorophyllide a + phytyl diphosphate => chlorophyll a + diphosphate
   catalysed by: chlorophyll synthetase

Pathway name: chlorophyll a biosynthesis I

Identifier: PWY-5086
